Pathway figure: BRAF V600E and RAS mutations activate the MAPK/ERK (RAF→MEK→ERK) and PI3K/AKT (PI3K→AKT→mTOR) signaling cascades, respectively
Paper: PKM2-Mediated Glycolytic Reprogramming in Thyroid Cancer: Mechanistic Insights and Therapeutic Potential. Shenshen Li, et al. Molecules. 2026 Jun;31(11). PMC13257567, F2
Text mining of the figure suggests these Homo sapiens genes: TERT, BRAF, TIGAR, MTOR, MIR326

Caption: BRAF V600E and RAS mutations activate the MAPK/ERK (RAF→MEK→ERK) and PI3K/AKT (PI3K→AKT→mTOR) signaling cascades, respectively. Both pathways converge on the transcription factors c-Myc and HIF-1α, which translocate into the nucleus and promote the transcriptional upregulation of the PKM2 gene, leading to increased PKM2 mRNA levels. Additionally, the BRAF V600E mutation enhances telomerase activity, contributing to cell immortalization. The interconversion between the tetramer and dimer forms is a key regulatory switch in tumor metabolic reprogramming. Post-transcriptional regulation by microRNAs (e.g., miR-148a, miR-326) modulates PKM2 expression by targeting PKM2 mRNA. In the context of tumor suppressor loss, wild-type p53 normally activates TIGAR (TP53-induced glycolysis and apoptosis regulator), which suppresses aerobic glycolysis; however, p53 mutations abrogate this regulatory axis, resulting in the loss of TIGAR-mediated glycolytic inhibition and further enhancement of the Warburg effect. Created in Biorender. Shenshen Li. (2026) http://BioRender.com/
